Reactions and enzymes of one metabolic pathway
1. dimethylallyl diphosphate + (-)-(2S)-naringenin = diphosphate + sophoraflavanone B
   enzyme: naringenin 8-dimethylallyltransferase (EC 2.5.1.70)
   note: natural substrates
   ids: KEGG R08951; MetaCyc 2.5.1.70-RXN; BRENDA BR48848
2. dimethylallyl diphosphate + leachianone G = diphosphate + sophoraflavanone G
   enzyme: leachianone-G 2''-dimethylallyltransferase (EC 2.5.1.71)
   note: natural substrates
   ids: KEGG R08952; MetaCyc 2.5.1.71-RXN; BRENDA BR48849
3. sophoraflavanone B + reduced [NADPH-hemoprotein reductase] + dioxygen = leachianone G + oxidized [NADPH-hemoprotein reductase] + H2O + H+
   enzyme: 8-dimethylallylnaringenin 2'-hydroxylase (EC 1.14.14.142)
   note: natural substrates, generic, protein
   ids: MetaCyc 1.14.13.103-RXN
Gene names in square brackets are Swiss-Prot proteins with that EC number.

Pathway: sophoraflavanone G biosynthesis (MetaCyc pathway; reactions matched in BKMS-react)